# ATIAS_PATHOGEN_NETWORK_CLUSTER_10

Organism: Arabidopsis thaliana
Source: PlantGSEA

Enriched GO terms:None from  Atias et al. BMC Syst Biol. 2009; 3: 86

Genes (25):
- GSTF10 (glutathione S-transferase PHI 10)
- AMI1 (amidase 1)
- AT5G48490 (Bifunctional inhibitor/lipid-transfer protein/seed storage 2S albumin superfamily protein)
- AT1G75180 (Erythronate-4-phosphate dehydrogenase family protein)
- XTH6 (xyloglucan endotransglucosylase/hydrolase 6)
- AT1G66330 (senescence-associated family protein)
- XTH8 (xyloglucan endotransglucosylase/hydrolase 8)
- AT5G66590 (CAP (Cysteine-rich secretory proteins, Antigen 5, and Pathogenesis-related 1 protein) superfamily protein)
- PIP2E (plasma membrane intrinsic protein 2E)
- AT3G13040 (myb-like HTH transcriptional regulator family protein)
- SBH2 (sphingoid base hydroxylase 2)
- EBP (ethylene-responsive element binding protein)
- SEN1 (Rhodanese/Cell cycle control phosphatase superfamily protein)
- AT1G15410 (aspartate-glutamate racemase family)
- AIRP2 (RING/U-box superfamily protein)
- AT4G38690 (PLC-like phosphodiesterases superfamily protein)
- STO (B-box zinc finger family protein)
- AKINBETA1 (5'-AMP-activated protein kinase beta-2 subunit protein)
- AT3G05900 (neurofilament protein-like protein)
- GASA6 (Gibberellin-regulated family protein)
- AT1G18460 (alpha/beta-Hydrolases superfamily protein)
- HMG1 (hydroxy methylglutaryl CoA reductase 1)
- PRE1 (basic helix-loop-helix (bHLH) DNA-binding family protein)
- MLP43 (MLP-like protein 43)
- PHYA (phytochrome A)

Collection: other
